CodY regulon
Bacillus amyloliquefaciens FZB42, RegPrecise 3

Biological process: Amino acid metabolism
Effector: Guanosine triphosphate; Branched-chain amino acids
Regulator family: CodY
Regulator locus tag: RBAM_016000
Regulog: CodY - Bacillales
Regulator type: Transcription factor
Size: 146 genes in 70 operons
Method: comparative genomics reconstruction; positions are relative to the first gene's start codon

Regulated operons:
Operon tdh-kbl
  Site: AATATTCAAAAAAAA at -137 (score 4.5)
  tdh (RBAM_016830): L-threonine 3-dehydrogenase (EC 1.1.1.103)
  kbl (RBAM_016840): 2-amino-3-ketobutyrate coenzyme A ligase (EC 2.3.1.29)
Operon ilvB-ilvH-ilvC-leuA-leuB-leuC-leuD
  Site: AATTGTCTAATAATT at -464 (score 4.7)
  ilvB (RBAM_025370): Acetolactate synthase large subunit (EC 2.2.1.6)
  ilvH (RBAM_025360): Acetolactate synthase small subunit (EC 2.2.1.6)
  ilvC (RBAM_025350): Ketol-acid reductoisomerase (EC 1.1.1.86)
  leuA (RBAM_025340): 2-isopropylmalate synthase (EC 2.3.3.13)
  leuB (RBAM_025330): 3-isopropylmalate dehydrogenase (EC 1.1.1.85)
  leuC (RBAM_025320): 3-isopropylmalate dehydratase large subunit (EC 4.2.1.33)
  leuD (RBAM_025310): 3-isopropylmalate dehydratase small subunit (EC 4.2.1.33)
Operon srfAA-srfAB-comS
  Site: AATATTTTTAAAAAT at -398 (score 4.4)
  srfAA (RBAM_003650): Surfactin synthetase subunit 1
  srfAB (RBAM_003660): Surfactin synthetase subunit 2
  comS (RBAM_003670): Regulator of genetic competence
Operon acsA
  Site: TATATTTTAAAAATT at -73 (score 4.6)
  acsA (RBAM_026800): Acetyl-coenzyme A synthetase (EC 6.2.1.1)
Operon yodF
  Site: TTTTTTCTGAAAAAT at -280 (score 4.6)
  yodF (RBAM_019340): SSS family solute:sodium (Na+) symporter
Operon ackA
  Site: ATTTATCAGAAAATA at -172 (score 4.6)
  ackA (RBAM_026400): Acetate kinase (EC 2.7.2.1)
Operon spoVS
  Site: TATTTTATAAAAATA at -186 (score 4.4)
  spoVS (RBAM_016820): Stage V sporulation protein required for dehydratation of the spore core and assembly of the coat (SpoVS)
Operon citB
  Site: AATTGTGAGAAAATT at -77 (score 4.7)
  citB (RBAM_017800): Aconitate hydratase (EC 4.2.1.3) @ 2-methylisocitrate dehydratase (EC 4.2.1.99)
Operon frlB-frlO-yurN-yurM-frlD
  Site: AAATTTCAGAAAATA at -103 (score 4.8)
  frlB (RBAM_029670): Fructoselysine 6-phosphate deglycase (EC 3.5.-.-)
  frlO (RBAM_029660): Putative fructoselysine ABC transporter, periplasmic ligand binding protein
  yurN (RBAM_029650): Putative fructoselysine ABC transporter, permease
  yurM (RBAM_029640): Putative fructoselysine ABC transporter, permease
  frlD (RBAM_029630): Fructoselysine kinase
Operon nasD-nasE-nasF
  Site: AATTTTTAGATTTTT at -109 (score 4.4)
  nasD (RBAM_003510): Nitrite reductase [NAD(P)H] large subunit (EC 1.7.1.4)
  nasE (RBAM_003500): Nitrite reductase [NAD(P)H] small subunit (EC 1.7.1.4)
  nasF (RBAM_003490): Uroporphyrinogen-III methyltransferase (EC 2.1.1.107) / Uroporphyrinogen-III synthase (EC 4.2.1.75)
Operon glnR-glnA
  Site: AATTTTCAAAGAATT at -100 (score 4.7)
  glnR (RBAM_017250): Transcriptional regulator of nitrogen excess response, MerR family
  glnA (RBAM_017260): Glutamine synthetase type I (EC 6.3.1.2)
Operon yjnA
  Site: AATTTTCCGAAAATT at -84 (score 5)
  yjnA (RBAM_012430): Putative integral membrane protein
Operon ycgA
  Site: TATTTTCTGAATAGT at -182 (score 4.6)
  ycgA (RBAM_003260): Putative integral inner membrane protein
Operon amhX
  Site: ACTATTCAGAAAATA at -104 (score 4.6)
  amhX (RBAM_003250): Amidohydrolase amhX (EC 3.5.1.-)
Operon cotR
  Site: TATTTTTAAATAATT at -185 (score 4.5)
  cotR (RBAM_005540): Putative sporulation hydrolase (EC=3.1.1.-)
Operon yppF
  Site: AATTTTTTAAAAACA at -76 (score 4.3)
  yppF (RBAM_020410): Hypothetical protein
Operon citR
  Site: AATATTTAAAAAATA at -67 (score 4.6)
  citR (RBAM_009690): Transcriptional regulator of citrate synthase, LysR family
Operon metE2
  Site: TTTATTCTGAAAAAT at -188 (score 4.4)
  metE2 (RBAM_036120): Methionine synthase II (cobalamin-independent)
Operon braB
  Sites: TATTATCTGACAATT at -56 (score 4.7); AATTGACAGAATATT at -41 (score 4.6)
  braB (RBAM_026530): Branched-chain amino acid transport system carrier protein
Operon gldA
  Site: TATTTTCTGACAAGT at -55 (score 4.5)
  gldA (RBAM_002680): Glycerol dehydrogenase (EC 1.1.1.6)
Operon ylmA
  Site: AGTTTTTAGAAAATT at -42 (score 4.8)
  ylmA (RBAM_015170): Putative ABC transporter, ATP-binding protein
Operon yhdG-yhdH
  Site: AATTTTCAAAAAAGT at -165 (score 4.8)
  yhdG (RBAM_009720): Amino acid permease
  yhdH (RBAM_009730): Putative sodium-dependent transporter
Operon gltP
  Site: AATTATCAAAATTTT at -229 (score 4.4)
  gltP (RBAM_002750): Proton/glutamate symport protein @ Proton/aspartate symport protein
Operon ytkC
  Site: ATTTTTCTGAAAAAT at -70 (score 4.9)
  ytkC (RBAM_027650): Hypothetical membrane protein
Operon yslB
  Site: AATTTATTGACAATT at -213 (score 4.5)
  yslB (RBAM_025530): Predicted hydrocarbon binding protein (V4R domain)
Operon sdhC-sdhA-sdhB
  Site: AATTGTCAATAAATT at -98 (score 4.5)
  sdhC (RBAM_025520): Succinate dehydrogenase, cytochrome b subunit
  sdhA (RBAM_025510): Succinate dehydrogenase flavoprotein subunit (EC 1.3.99.1)
  sdhB (RBAM_025500): Succinate dehydrogenase iron-sulfur protein (EC 1.3.99.1)
Operon ybgE
  Site: AAAATTTTGATAATT at -152 (score 4.4)
  ybgE (RBAM_002760): Branched-chain amino acid aminotransferase (EC 2.6.1.42)
Operon nupN-nupO-nupP-nupQ
  Sites: TATTTTTTAAAAAAT at -244 (score 4.5); ATTTTTTAAAAAATA at -243 (score 4.5)
  nupN (RBAM_028640): Guanosine ABC transport system, substrate-binding component
  nupO (RBAM_028650): Guanosine ABC transport system, ATP-binding protein
  nupP (RBAM_028660): Guanosine ABC transport system, permease component Ia (FIG025991) / Unspecified monosaccharide ABC transport system, permease component Ib (FIG143636)
  nupQ (RBAM_028670): Guanosine ABC transport system, permease component 2
Operon yocR
  Site: TATATTCTTACAATT at -49 (score 4.4)
  yocR (RBAM_019090): Putative sodium-dependent transporter
Operon yocS
  Site: AATTGTAAGAATATA at -169 (score 4.4)
  yocS (RBAM_019100): Sodium-dependent transporter
Operon glnQ-glnH-glnM-glnP
  Sites: AATTATCAGAAATTA at -126 (score 4.5); AATATTCATAAAAAT at -96 (score 4.6)
  glnQ (RBAM_024530): Glutamine transport ATP-binding protein GlnQ (TC 3.A.1.3.2)
  glnH (RBAM_024540): Glutamine-binding protein
  glnM (RBAM_024550): Glutamine transport system permease protein GlnM (TC 3.A.1.3.2)
  glnP (RBAM_024560): Glutamine transport system permease protein GlnP (TC 3.A.1.3.2)
Operon kinE-ogt
  Site: AATTTTCTGAAATGT at -90 (score 4.6)
  kinE (RBAM_013310): Sporulation kinase E
  ogt (RBAM_013320): Methylated-DNA--protein-cysteine methyltransferase (EC 2.1.1.63)
Operon kapD
  Site: TATTTTTAGAAAATG at -93 (score 4.4)
  kapD (RBAM_028570): KapD, inhibitor of KinA pathway to sporulation
Operon fadN-fadA-fadE
  Site: AAATTTAAAAAAATT at -132 (score 4.5)
  fadN (RBAM_029920): Enoyl-CoA hydratase [isoleucine degradation] (EC 4.2.1.17) / 3-hydroxyacyl-CoA dehydrogenase (EC 1.1.1.35)
  fadA (RBAM_029910): 3-ketoacyl-CoA thiolase (EC 2.3.1.16) @ Acetyl-CoA acetyltransferase (EC 2.3.1.9)
  fadE (RBAM_029900): Acyl-CoA dehydrogenase (EC 1.3.99.3)
Operon ureA-ureB-ureC
  Site: AATATTCTATAAATT at -251 (score 4.6)
  ureA (RBAM_033830): Urease gamma subunit (EC 3.5.1.5)
  ureB (RBAM_033820): Urease beta subunit (EC 3.5.1.5)
  ureC (RBAM_033810): Urease alpha subunit (EC 3.5.1.5)
Operon hom-thrC-thrB
  Site: AATATTTAGAAAATA at -185 (score 4.8)
  hom (RBAM_029370): Homoserine dehydrogenase (EC 1.1.1.3)
  thrC (RBAM_029360): Threonine synthase (EC 4.2.3.1)
  thrB (RBAM_029350): Homoserine kinase (EC 2.7.1.39)
Operon opuBA-opuBB-opuBC-opuBD
  Site: AATTGTCTGAAAAGT at -66 (score 4.8)
  opuBA (RBAM_031050): Choline ABC transport system, ATP-binding protein OpuBA
  opuBB (RBAM_031040): Choline ABC transport system, permease protein OpuBB
  opuBC (RBAM_031030): Choline ABC transport system, choline-binding protein OpuBC
  opuBD (RBAM_031020): Choline ABC transport system, permease protein OpuBD
Operon opuCA-opuCB-opuCC-opuCD
  Site: ACTTTTCAGAAAAAT at -41 (score 4.7)
  opuCA (RBAM_031100): Osmotically activated L-carnitine/choline ABC transporter, ATP-binding protein OpuCA
  opuCB (RBAM_031090): Osmotically activated L-carnitine/choline ABC transporter, permease protein OpuCB
  opuCC (RBAM_031080): Osmotically activated L-carnitine/choline ABC transporter, substrate-binding protein OpuCC
  opuCD (RBAM_031070): Osmotically activated L-carnitine/choline ABC transporter, permease protein OpuCD
Operon gatC-gatA-gatB
  Site: AATTTTCTGACATAT at -163 (score 4.5)
  gatC (RBAM_007070): Aspartyl-tRNA(Asn) amidotransferase subunit C (EC 6.3.5.6) @ Glutamyl-tRNA(Gln) amidotransferase subunit C (EC 6.3.5.7)
  gatA (RBAM_007080): Aspartyl-tRNA(Asn) amidotransferase subunit A (EC 6.3.5.6) @ Glutamyl-tRNA(Gln) amidotransferase subunit A (EC 6.3.5.7)
  gatB (RBAM_007090): Aspartyl-tRNA(Asn) amidotransferase subunit B (EC 6.3.5.6) @ Glutamyl-tRNA(Gln) amidotransferase subunit B (EC 6.3.5.7)
Operon comK
  Site: TATATTCAAAAAAAA at -88 (score 4.2)
  comK (RBAM_010600): Competence transcription factor
Operon sspO-sspP
  Site: AATTTTCTCACAATT at -169 (score 4.7)
  sspO (RBAM_017790): Small, acid-soluble spore protein O
  sspP (RBAM_017780): Small, acid-soluble spore protein P
Operon yuxJ-pbpD-yuxK
  Site: CATTTTCTAAAAATA at -178 (score 4.4)
  yuxJ (RBAM_028580): MFS family major facilitator transporter
  pbpD (RBAM_028590): Multimodular transpeptidase-transglycosylase (EC 2.4.1.129) (EC 3.4.-.-)
  yuxK (RBAM_028600): Possible thiol-disulphide dehydrogenase
Operon dppA-dppB-dppC-dppD-dppE
  Site: ATTTGTTAGAATATT at -58 (score 4.5)
  dppA (RBAM_012770): D-aminopeptidase (EC 3.4.11.-)
  dppB (RBAM_012780): Dipeptide transport system permease protein DppB (TC 3.A.1.5.2)
  dppC (RBAM_012790): Dipeptide transport system permease protein DppC (TC 3.A.1.5.2)
  dppD (RBAM_012800): Dipeptide transport ATP-binding protein DppD (TC 3.A.1.5.2)
  dppE (RBAM_012810): Dipeptide-binding ABC transporter, periplasmic substrate-binding component (TC 3.A.1.5.2)
Operon citA
  Site: TATTTTTTAAATATT at -51 (score 4.6)
  citA (RBAM_009700): Citrate synthase (si) (EC 2.3.3.1)
Operon opuE
  Site: ATATGTCAGAAAATT at -273 (score 4.5)
  opuE (RBAM_007060): Sodium/proline symporter
Operon oppA-oppB-oppC-oppD-oppF
  Site: AATAATCAGAAAAGA at -115 (score 4.3)
  oppA (RBAM_011430): Oligopeptide ABC transporter, periplasmic oligopeptide-binding protein OppA (TC 3.A.1.5.1)
  oppB (RBAM_011440): Oligopeptide transport system permease protein OppB (TC 3.A.1.5.1)
  oppC (RBAM_011450): Oligopeptide transport system permease protein OppC (TC 3.A.1.5.1)
  oppD (RBAM_011460): Oligopeptide transport ATP-binding protein OppD (TC 3.A.1.5.1)
  oppF (RBAM_011470): Oligopeptide transport ATP-binding protein OppF (TC 3.A.1.5.1)
Operon ycjH-yjcG-yjcF
  Site: AAATTTCTAATAATT at -70 (score 4.6)
  ycjH (RBAM_011920): Putative acetyl esterase YjcH (EC 3.1.1.-)
  yjcG (RBAM_011910): RNA ligase/cyclic nucleotide phosphodiesterase
  yjcF (RBAM_011900): GNAT family acetyltransferase YjcF
Operon ilvA
  Sites: AATTGTCTTATTATT at -75 (score 4.4); TATTATTTGAATATT at -67 (score 4.5)
  ilvA (RBAM_019920): Threonine dehydratase biosynthetic (EC 4.3.1.19)
Operon spoIIQ
  Site: TATTTTCAGAAAAGT at -44 (score 4.8)
  spoIIQ (RBAM_033730): Stage II sporulation protein related to metaloproteases (SpoIIQ)
Operon ilvD
  Site: AATAAACTGAAAATT at -56 (score 4.5)
  ilvD (RBAM_020010): Dihydroxy-acid dehydratase (EC 4.2.1.9)
Operon serA
  Site: AATTATCAGATATTT at -44 (score 4.5)
  serA (RBAM_021220): D-3-phosphoglycerate dehydrogenase (EC 1.1.1.95)
Operon acuA-acuB-acuC
  Site: AATTTTTAAAATATA at -100 (score 4.6)
  acuA (RBAM_026810): Acetyltransferase AcuA, acetyl-CoA synthetase inhibitor
  acuB (RBAM_026820): Component of the acetoin degradation regulation pathway
  acuC (RBAM_026830): NAD-independent protein deacetylase AcuC
Operon bacA-bacB-bacC-bacD-bacE-mtnE
  Sites: TATTTTCAAATAATA at -67 (score 4.5); TATTTACTTAAAATT at -26 (score 4.4)
  bacA (RBAM_034930): Prephenate dehydratase (EC 4.2.1.51)
  bacB (RBAM_034920): Bacilysin biosynthesis protein BacB
  bacC (RBAM_034910): Bacilysin biosynthesis oxidoreductase BacC
  bacD (RBAM_034900): Alanine-anticapsin ligase BacD
  bacE (RBAM_034890): Bacilysin exporter protein BacE
  mtnE (RBAM_034880): Aspartate aminotransferase (EC 2.6.1.1)
Operon citZ-icd-mdh
  Site: ATTAATCAGATTATT at -224 (score 4.2)
  citZ (RBAM_026180): Citrate synthase (si) (EC 2.3.3.1)
  icd (RBAM_026170): Isocitrate dehydrogenase [NADP] (EC 1.1.1.42)
  mdh (RBAM_026160): Malate dehydrogenase (EC 1.1.1.37)
Operon yuaF-yuaG
  Site: ACTTATCAGAAAATT at -84 (score 4.7)
  yuaF (RBAM_028120): Hypothetical membrane protein
  yuaG (RBAM_028110): Uncharacterized protein YuaG
Operon yuaE
  Site: AATTTTCTGATAAGT at -77 (score 4.7)
  yuaE (RBAM_028130): Hypothetical protein
Operon serC
  Site: AAAAATCAAAAAATT at -75 (score 4.4)
  serC (RBAM_010260): Phosphoserine aminotransferase (EC 2.6.1.52)
Operon yhjC-yhjB
  Site: AAATTTCAGACTATT at -85 (score 4.6)
  yhjC (RBAM_010680): Hypothetical protein
  yhjB (RBAM_010670): Na+/solute symporter
Operon rok
  Site: CATTTTCAGAAAATA at -133 (score 4.6)
  rok (RBAM_014000): ComK repressor
Operon RBAM_038050
  Site: ACTATTCTGAAAAAT at -39 (score 4.5)
  RBAM_038050: Acetyltransferase, GNAT family protein
Operon ybxG
  Site: TATTATCTTAATATT at -268 (score 4.4)
  ybxG (RBAM_002460): Amino acid permease
Operon slp
  Site: AATTATATAACAATT at -115 (score 4.4)
  slp (RBAM_014460): Peptidoglycan-associated protein
Operon iscS-thiI
  Sites: AATATTCTGTCAATT at -167 (score 4.6); AATTGTCAGATAATA at -152 (score 4.7)
  iscS (RBAM_026520): Cysteine desulfurase (EC 2.8.1.7)
  thiI (RBAM_026510): Thiamine biosynthesis protein ThiI
Operon hutP-hutH-hutU-hutI-hutG-hutM
  Site: AGTTATCAGAATATT at -36 (score 4.5)
  hutP (RBAM_036400): Hut operon positive regulatory protein
  hutH (RBAM_036410): Histidine ammonia-lyase (EC 4.3.1.3)
  hutU (RBAM_036420): Urocanate hydratase (EC 4.2.1.49)
  hutI (RBAM_036430): Imidazolonepropionase (EC 3.5.2.7)
  hutG (RBAM_036440): Formiminoglutamase (EC 3.5.3.8)
  hutM (RBAM_036450): Histidine permease
Operon gabP
  Sites: AAATAACAGAAAATT at -160 (score 4.3); ACTTGTCGGAATATT at -45 (score 4)
  gabP (RBAM_006710): Gamma-aminobutyrate (GABA) permease
Operon putB-putC-putP-putR
  Site: TATTTTTAGAATATT at -23 (score 4.8)
  putB (RBAM_003440): Proline dehydrogenase (EC 1.5.99.8) (Proline oxidase)
  putC (RBAM_003450): Delta-1-pyrroline-5-carboxylate dehydrogenase (EC 1.5.1.12)
  putP (RBAM_003460): Proline/sodium symporter (TC 2.A.21.2.1)
  putR (RBAM_003470): Transcriptional regulator of proline utilization
Operon metI-metC
  Site: AATTATTAGAAATTT at -314 (score 4.6)
  metI (RBAM_011930): Cystathionine gamma-synthase (EC 2.5.1.48)
  metC (RBAM_011940): Cystathionine beta-lyase (EC 4.4.1.8)
Operon yhaA
  Site: AATCTTCTGACATTT at -57 (score 4.2)
  yhaA (RBAM_010310): N-acyl-L-amino acid amidohydrolase (EC 3.5.1.14)
Operon yuiA-yuiB-yuiC
  Site: TATTATCAGAAAATT at -34 (score 4.9)
  yuiA (RBAM_029140): Conserved hypothetical protein
  yuiB (RBAM_029130): Hypothetical membrane protein
  yuiC (RBAM_029120): Cell wall-binding protein
Operon ybgE
  Site: TATTTTCAAATAAGT at -48 (score 4.3)
  ybgE (RBAM_035750): Branched-chain amino acid aminotransferase (EC 2.6.1.42)
